ephedrine biosynthesis

Organisms with evidence: Ephedra gerardiana
Source: MetaCyc

Identifier: PWY-5883
Pathway class: Alkaloid Biosynthesis
Expected taxonomic range: Ephedra
Expected taxonomic range: Ephedra

Summary:
Ephedrine and pseudoephedrine are alkaloids produced in the plant genus Ephedra. Ephedrine is used by human beings as a stimulant, appetite suppressant, concentration aid, decongestant and to treat hypotension from such as spinal/epidural anaesthesia. In traditional Chinese medicine, ephedrine has been used in the treatment of asthma. Ephedrine acts on neurotransmission in the brain due to its ability to increase the release of neurotransmitters dopamine and serotonin. The ephedrine biosynthesis pathway was proposed based on radio tracer experiments. No enzyme has been characterized for this pathway.

Steps:
1. L-phenylalanine => cinnamate + ammonium (EC 4.3.1.25, 4.3.1.24; PHENYLALANINE-AMMONIA-LYASE-RXN)
   enzyme: phenylalanine ammonia lyase [Ustilago maydis], encoded by PAL1 (UMAG_00078); cofactors: 3,5-dihydro-5-methylidene-4H-imidazol-4-one
   enzyme: phenylalanine ammonia lyase [Streptomyces maritimus], encoded by encP (Q9KHJ9); cofactors: 3,5-dihydro-5-methylidene-4H-imidazol-4-one
   enzyme: phenylalanine ammonia lyase, gene not recorded; cofactors: 3,5-dihydro-5-methylidene-4H-imidazol-4-one
   enzyme: phenylalanine ammonia-lyase [Rhodotorula glutinis], encoded by PAL (Q2VMT1); cofactors: 3,5-dihydro-5-methylidene-4H-imidazol-4-one
   enzyme: phenylalanine ammonia lyase [Arabidopsis thaliana], encoded by PAL1
2. cinnamate + NAD+ + 2 H2O => benzoate + acetate + NADH + 2 H+ (RXN-9336)
   no enzyme is linked to this step in the database
3. benzoate + pyruvate => 1-phenylpropane-1,2-dione + CO2 (RXN-9337)
   no enzyme is linked to this step in the database
4. L-glutamate + 1-phenylpropane-1,2-dione <=> 2-oxoglutarate + cathinone (EC 2.6.1.-; RXN-9338)
   no enzyme is linked to this step in the database
5. cathinone + NADH + H+ => (-)-norephedrine + NAD+ (EC 1.1.1.-; RXN-9339)
   enzyme: (S)-cathinone 1(R)-reductase, gene not recorded
6. S-adenosyl-L-methionine + (-)-norephedrine => (1R,2S)-ephedrine + H+ + S-adenosyl-L-homocysteine (EC 2.1.1.M76; RXN-9341)
   enzyme: (1R,2S)-norephedrine N-methyltransferase, gene not recorded
7. S-adenosyl-L-methionine + (1R,2S)-ephedrine => (1R,2S)-N-methylephedrine + S-adenosyl-L-homocysteine + H+ (EC 2.1.1.M76; RXN-21528)
   enzyme: (1R,2S)-ephedrine N-methyltransferase, gene not recorded
8. cathinone + NADH + H+ => (+)-norpseudoephedrine + NAD+ (EC 1.1.1.-; RXN-9340)
   enzyme: (S)-cathinone 1(S)-reductase, gene not recorded
   follows step 4
9. S-adenosyl-L-methionine + (+)-norpseudoephedrine => pseudoephedrine + S-adenosyl-L-homocysteine + H+ (EC 2.1.1.M76; RXN-9342)
   enzyme: (1S,2S)-norpseudoephedrine N-methyltransferase, gene not recorded
10. S-adenosyl-L-methionine + pseudoephedrine => S-adenosyl-L-homocysteine + (+)-(1S,2S)-N-methylpseudoephedrine + H+ (EC 2.1.1.M76; RXN-21529)
   enzyme: (1S,2S)-pseudoephedrine N-methyltransferase, gene not recorded

Genes (3): PAL1, encP, PAL
